Relations of Homo sapiens HARBI1 in Comparative Toxicogenomics Database, through Pathway Commons
Pathway Commons computed the links between genes from records about chemicals. Many just mean that two genes share a chemical or a treatment in the cited papers.

HARBI1 has its state changed by CXCL8 [PMID 25435355, 28238931]; HSPA1A [PMID 25435355, 31730894].
HARBI1 is affected by Lactic Acid [PMID 30851411]; N(alpha)-methyl-L-tryptophan [PMID 31054353]; avobenzone [PMID 31016361]; benzo[a]pyrene [PMID 25435355]; copper(II) sulfate [PMID 19549813]; kojic acid [PMID 16595896]; sunitinib [PMID 31533062]; urethane [PMID 28818685].